Organism: Mannheimia succiniciproducens (strain KCTC 0769BP / MBEL55E)

Member: Thymidylate synthase, gene thyA (MS0405), UniProt Q65VJ8, EC 2.1.1.45
  dUMP + (6R)-5,10-methylene-5,6,7,8-tetrahydrofolate = 7,8-dihydrofolate + dTMP [RHEA:12104]
  Location: Cytoplasm
  Evidence for the pathway: by sequence model

Pathway: dTTP biosynthesis (pyrimidine metabolism) in Mannheimia succiniciproducens (strain KCTC 0769BP / MBEL55E).
